MNXR120841: 2'-acyl-2-O-sulfo-trehalose (hydroxy)phthioceranyltransferase

Reaction: a holo-[(hydroxy)phthioceranic acid synthase] + a 3'-(hydroxy)phthioceranyl-2'-palmitoyl(stearoyl)-2-O-sulfo-alpha,alpha-trehalose = 2'-palmitoyl/stearoyl-2-O-sulfo-alpha,alpha-trehalose + a (hydroxy)phthioceranyl-[(hydroxy)phthioceranic acid synthase]
Not balanced or not checked.
Compounds:
- a holo-[(hydroxy)phthioceranic acid synthase] (MNXM162786; metacycM:PKS2), C14H25N3O8PS*2, charge -1, SMILES [*]N[C@@H](COP(=O)([O-])OCC(C)(C)[C@@H](O)C(=O)NCCC(=O)NCCS)C([*])=O
- a 3'-(hydroxy)phthioceranyl-2'-palmitoyl(stearoyl)-2-O-sulfo-alpha,alpha-trehalose (MNXM164183; metacycM:CPD-18714), C53H94O16S*5, charge -1, SMILES [*]CCCCCCCCCCCCCCC(=O)O[C@H]1[C@@H](O[C@H]2O[C@H](CO)[C@@H](O)[C@H](O)[C@H]2OS(=O)(=O)[O-])O[C@H](CO)[C@@H](O)[C@@H]1OC(=O)[C@@H](C)C[C@@H](C)C[C@@H](C)C[C@@H](C)C[C@@H](C)C[C@@H](C)C[C@@H](C)[C@H]([*])[C@@H]([*])[C@H]([*])CC[*]
- 2'-palmitoyl/stearoyl-2-O-sulfo-alpha,alpha-trehalose (MNXM164076; metacycM:CPD-18715), C27H48O15S*, charge -1, SMILES [*]CCCCCCCCCCCCCCC(=O)O[C@H]1[C@@H](O[C@H]2O[C@H](CO)[C@@H](O)[C@H](O)[C@H]2OS(=O)(=O)[O-])O[C@H](CO)[C@@H](O)[C@@H]1O
- a (hydroxy)phthioceranyl-[(hydroxy)phthioceranic acid synthase] (MNXM165323; metacycM:hydroxy-phthioceranyl-PKS2), C40H71N3O9PS*6, charge -1, SMILES [*]CC[C@@H]([*])[C@H]([*])[C@@H]([*])[C@H](C)C[C@H](C)C[C@H](C)C[C@H](C)C[C@H](C)C[C@H](C)C[C@H](C)C(=O)SCCNC(=O)CCNC(=O)[C@H](O)C(C)(C)COP(=O)([O-])OC[C@H](N[*])C([*])=O
EC numbers: 2.3.1.283 (2'-acyl-2-O-sulfo-trehalose (hydroxy)phthioceranyltransferase)

The same reaction in each source database:
- MetaCyc RXN-17327: a (hydroxy)phthioceranyl-[(hydroxy)phthioceranic acid synthase] + 2'-palmitoyl/stearoyl-2-O-sulfo-alpha,alpha-trehalose => a 3'-(hydroxy)phthioceranyl-2'-palmitoyl(stearoyl)-2-O-sulfo-alpha,alpha-trehalose + a holo-[(hydroxy)phthioceranic acid synthase]
